compound 39 [PMID: 23623673]
Type: synthetic organic

Targets:
- Leukotriene C4 synthase [LTC4S] (inhibitor, inhibition; pIC50 5.5; human; PMID 23623673)
- mPGES1 [PTGES] (inhibitor, inhibition, selective; pIC50 8.4; human; PMID 23623673)